Lipoprotein biosynthesis (signal peptide cleavage) in Burkholderia pseudomallei (strain 668)

Class: Protein modification

Member: Lipoprotein signal peptidase, gene lspA (BURPS668_0966), UniProt A3N6P6, EC 3.4.23.36
  Release of signal peptides from bacterial membrane prolipoproteins. Hydrolyzes -Xaa-Yaa-Zaa-|-(S,diacylglyceryl)Cys-, in which Xaa is hydrophobic (preferably Leu), and Yaa (Ala or Ser) and Zaa (Gly or Ala) have small, neutral side chains.
  Location: Cell inner membrane; Multi-pass membrane protein
  Function: This protein specifically catalyzes the removal of signal peptides from prolipoproteins.
  Evidence for the pathway: by sequence model
